Naphthoquinones
Rattus norvegicus, Comparative Toxicogenomics Database, MeSH D009285

Naphthoquinones analog results in increased expression of protein:
- Bcl2l1 (PMID 19497415)

Interactions in context:
- Naphthoquinones analog promotes the reaction [Camptothecin results in increased expression of BCL2L1 protein] (PMID 19497415)
- Naphthoquinones analog inhibits the reaction [Camptothecin results in increased activity of CASP3 protein] (PMID 19497415)
- Naphthoquinones analog inhibits the reaction [Camptothecin results in increased activity of CASP8 protein] (PMID 19497415)
- Naphthoquinones analog inhibits the reaction [Camptothecin results in increased activity of CASP9 protein] (PMID 19497415)
